A compound

## Properties
* Formula: C17H16O5
* Exact mass: 300.0998
* Mol weight: 300.30

## Classification
* Lipids > PK  Polyketides > PK12 Flavonoids > PK1207 Pterocarpans
* Phytochemical compounds > Flavonoids > Isoflavonoids > Pterocarpans

The compound described above: (-)-Variabilin
KEGG compound C10539

## Cross-references
* CAS: 3187-52-8
* PubChem: 12722
* LIPIDMAPS: LMPK12070130
* KNApSAcK: C00002582
* NIKKAJI: J145.289D
